P1,P4-Bis(5'-adenosyl)tetraphosphate
KEGG compound C01260
Also called: AppppA

Properties:
* Formula: C20H28N10O19P4
* Exact mass: 836.0483
* Mol weight: 836.39

Reactions:
* P1,P4-Bis(5'-adenosyl)tetraphosphate + H2O <=> 2 ADP (R00125, EC 3.6.1.41)
* ADP + ATP <=> Orthophosphate + P1,P4-Bis(5'-adenosyl)tetraphosphate (R00126, EC 2.7.7.53)
* P1,P4-Bis(5'-adenosyl)tetraphosphate + H2O <=> ATP + AMP (R00184, EC 3.6.1.17, 3.6.1.61)
* Adenylyl sulfate + ATP <=> Sulfate + P1,P4-Bis(5'-adenosyl)tetraphosphate (R01618, EC 2.7.7.53)

Pathways:
* Purine metabolism (map00230)
* Metabolic pathways (map01100)

Cross-references:
* PubChem: 4479
* ChEBI: 17422
* PDB-CCD: B4P[PDBj]
* NIKKAJI: J313.703A
